Cyclohexane-1,3-dione
KEGG compound C01066
Also called: 1,3-Cyclohexanedione; Dihydroresorcinol

Properties:
* Formula: C6H8O2
* Exact mass: 112.0524
* Mol weight: 112.13

Reactions:
* Cyclohexane-1,3-dione + H2O <=> 5-Oxohexanoic acid (R03211, EC 3.7.1.10)
* 3-Hydroxycyclohexanone + Acceptor <=> Cyclohexane-1,3-dione + Reduced acceptor (R03212, EC 1.1.99.26)

Cross-references:
* CAS: 504-02-9
* PubChem: 4305
* ChEBI: 17766
* NIKKAJI: J6.214F
